GMP biosynthesis in Sinorhizobium fredii (strain NBRC 101917 / NGR234)

Class: Purine metabolism

Sub-pathway: GMP from XMP (L-Gln route)
Step 1 of 1: GMP synthase [glutamine-hydrolyzing], gene guaA (NGR_c36520), UniProt C3MCS5, EC 6.3.5.2
  XMP + L-glutamine + ATP + H2O = GMP + L-glutamate + AMP + diphosphate + 2 H(+) [RHEA:11680]
  Function: Catalyzes the synthesis of GMP from XMP.
  Evidence for the pathway: by sequence model
